EC 5.2.1.10: 2-Chloro-4-carboxymethylenebut-2-en-1,4-olide isomerase (BRENDA)
Reaction: cis-2-chloro-4-carboxymethylenebut-2-en-1,4-olide = trans-2-chloro-4-carboxymethylenebut-2-en-1,4-olide
Class: Isomerases > cis-trans-Isomerases > cis-trans Isomerases (only sub-subclass identified to date)
Synonyms: 2-Chlorocarboxymethylenebutenolide isomerase, Chlorodienelactone isomerase, Isomerase, 2-chlorocarboxymethylenebutenolide
KEGG pathways: Chlorocyclohexane and chlorobenzene degradation; Microbial metabolism in diverse environments
MetaCyc pathways: 3,5-dichlorocatechol degradation

Protein:
- Pseudomonas sp., Pseudomonas sp. B13 [Schwien 1988]

Natural substrates and products:
- trans-2-Chloro-4-carboxymethylenebut-2-en-1,4-olide -> ? (enzyme in pathway of 3,5-dichlorocatechol catabolism); Pseudomonas sp., Pseudomonas sp. B13 [Schwien 1988]

Substrates and products:
- trans-2-Chloro-4-carboxymethylenebut-2-en-1,4-olide -> cis-2-Chloro-4-carboxymethylenebut-2-en-1,4-olide; Pseudomonas sp., Pseudomonas sp. B13 [Schwien 1988]

Inhibitors (-):
- EDTA; Pseudomonas sp. [Schwien 1988]

Storage:
- -10°C, stable; Pseudomonas sp. [Schwien 1988]

References:
[Schwien 1988] Schwien, U.; Schmidt, E.; Knackmuss, H.J.; Reineke, W. Degradation of chlorosubstituted aromatic compounds by pseudomonas sp. Strain B13: fate of 3,5-dichlorocatechol (1988), Arch. Microbiol., 150, 78-84.